SEED subsystem: Chorismate Synthesis

A scenario is the conversion of a defined substrate into a defined product. Each reaction list is pooled over the scenarios named above it and their alternative paths, so a single conversion may use only some of its reactions.

Scenario: Erythrose4P and Phosphoenolpyruvate to Chorismate
  H2O + Phosphoenolpyruvate + D-Erythrose4-phosphate => Phosphate + DAHP (EC 2.5.1.54, 4.1.2.15)
  DAHP => Phosphate + 5-Dehydroquinate (EC 4.2.3.4)
  5-Dehydroquinate <=> H2O + 3-Dehydroshikimate (EC 4.2.1.10)
  NADP + Shikimate <=> NADPH + H+ + 3-Dehydroshikimate (EC 1.1.1.25, 1.1.1.282)
  ATP + Shikimate <=> ADP + H+ + 3-phosphoshikimate (EC 2.7.1.71)
  Phosphoenolpyruvate + 3-phosphoshikimate <=> Phosphate + 5-O--1-Carboxyvinyl-3-phosphoshikimate (EC 2.5.1.19)
  5-O--1-Carboxyvinyl-3-phosphoshikimate => Phosphate + Chorismate (EC 4.2.3.5)
  Chorismate => Prephenate (EC 5.4.99.5)
  H+ + Prephenate => H2O + CO2 + Phenylpyruvate (EC 4.2.1.51, 4.2.1.91)
  NAD + Prephenate => NADH + CO2 + p-hydroxyphenylpyruvate (EC 1.3.1.12)